# Integrin beta-2 (gene ITGB2, UniProt P05107, HMDBP02085, locus 21q22.3); also called CD18 antigen, Cell surface adhesion glycoproteins LFA-1/CR3/p150,95 subunit beta, Complement receptor C3 subunit beta

Organism: Homo sapiens
Type: enzyme
Location: Membrane; Single-pass type I membrane protein
General function: Involved in receptor activity
Specific function: Integrin alpha-L/beta-2 is a receptor for ICAM1, ICAM2, ICAM3 and ICAM4. Integrins alpha-M/beta-2 and alpha-X/beta-2 are receptors for the iC3b fragment of the third complement component and for fibrinogen. Integrin alpha-X/beta-2 recognizes the sequence G-P-R in fibrinogen alpha-chain. Integrin alpha-M/beta-2 recognizes P1 and P2 peptides of fibrinogen gamma chain. Integrin alpha-M/beta-2 is also a receptor for factor X. Integrin alpha- D/beta-2 is a receptor for ICAM3 and VCAM1
Domains: EGF_2 (PF07974), Integrin_b_cyt (PF08725), Integrin_B_tail (PF07965), Integrin_beta (PF00362)

## Associated metabolites
Simvastatin

## Gene Ontology
Component: receptor complex; integrin complex; protein complex; macromolecular complex
Function: molecular transducer activity; receptor activity; signal transducer activity; binding
Process: cell-substrate adhesion; cellular process; cell-matrix adhesion; integrin-mediated signaling pathway; cell adhesion; cell surface receptor linked signaling pathway; signaling pathway; signaling

## References
PMID 19159218, PMID 19349973, PMID 14702039, PMID 15489334, PMID 16335952, PMID 10830953, PMID 3028646, PMID 1683838, PMID 2954816, PMID 7509236, PMID 1346613, PMID 10766246, PMID 11700305, PMID 14722085, PMID 1968911, PMID 1694220, PMID 1590804, PMID 1352501, PMID 1347532, PMID 7686755, PMID 9884339